# UTP:alpha-D-galactose-1-phosphate uridylyltransferase
KEGG reaction R00502

Equation:
UTP + alpha-D-Galactose 1-phosphate <=> Diphosphate + UDP-alpha-D-galactose

Compounds:
- Diphosphate (C00013, H4P2O7)
- UDP-alpha-D-galactose (C00052, C15H24N2O17P2)
- UTP (C00075, C9H15N2O15P3)
- alpha-D-Galactose 1-phosphate (C00446, C6H13O9P)

Substrate-product pairs:
- UDP-alpha-D-galactose / alpha-D-Galactose 1-phosphate (RC00002)

Pathways:
- Galactose metabolism (map00052)
- Amino sugar and nucleotide sugar metabolism (map00520)
- Metabolic pathways (map01100)

Enzymes:
- UTP---hexose-1-phosphate uridylyltransferase (EC 2.7.7.10)
- UTP-monosaccharide-1-phosphate uridylyltransferase (EC 2.7.7.64)

Orthologs:
- UDP-sugar pyrophosphorylase (USP, K12447): Arabidopsis USP

Cross-references:
- RHEA: 14212
